hoxa13a (ZFIN:ZDB-GENE-990415-5)
GO-CAM causal activity model. Organism: Danio rerio.

Annotated activities:
- hoxa13a has DNA-binding transcription factor activity, RNA polymerase II-specific [direct assay: PMID 19222565]
- hoxa13a acts causally upstream of or within negative regulation of transcription by RNA polymerase II [direct assay: PMID 19222565]